Cholates
Mus musculus, Comparative Toxicogenomics Database, MeSH D020355

Cholates results in increased expression of mRNA:
- Abcg5, Abcg8 (PMID 15611112)

Cholates results in increased expression of protein:
- Abcg5, Abcg8 (PMID 15611112)

Cholates results in decreased expression of:
- Cyp7a1 (PMID 10809780)

Cholates results in increased phosphorylation of protein:
- Mapk8 (PMID 15750181)

Interactions in context:
- Cholates promotes the reaction [ABCG5 protein results in increased secretion of Cholesterol] (PMID 15611112)
- Cholates promotes the reaction [ABCG8 protein results in increased secretion of Cholesterol] (PMID 15611112)
